Organism: Xylella fastidiosa (strain M23)

Member: Malonyl-[acyl-carrier protein] O-methyltransferase, gene bioC (XfasM23_0822), UniProt B2IAI0, EC 2.1.1.197
  malonyl-[ACP] + S-adenosyl-L-methionine = malonyl-[ACP] methyl ester + S-adenosyl-L-homocysteine [RHEA:17105]
  Evidence for the pathway: by sequence model
Member: 8-amino-7-oxononanoate synthase, gene bioF (XfasM23_0628), UniProt B2I9H7, EC 2.3.1.47
  6-carboxyhexanoyl-[ACP] + L-alanine + H(+) = (8S)-8-amino-7-oxononanoate + holo-[ACP] + CO2 [RHEA:42288]
  Cofactors: pyridoxal 5'-phosphate
  Function: Catalyzes the decarboxylative condensation of pimeloyl-[acyl-carrier protein] and L-alanine to produce 8-amino-7-oxononanoate (AON), [acyl-carrier protein], and carbon dioxide.
  Evidence for the pathway: by sequence model
Member: Pimeloyl-[acyl-carrier protein] methyl ester esterase, gene bioH (XfasM23_0627), UniProt B2I9H6, EC 3.1.1.85
  6-carboxyhexanoyl-[ACP] methyl ester + H2O = 6-carboxyhexanoyl-[ACP] + methanol + H(+) [RHEA:42700]
  Location: Cytoplasm
  Function: The physiological role of BioH is to remove the methyl group introduced by BioC when the pimeloyl moiety is complete. It allows to synthesize pimeloyl-ACP via the fatty acid synthetic pathway through the hydrolysis of the ester bonds of pimeloyl-ACP esters.
  Evidence for the pathway: by sequence model

Sub-pathway: biotin from 7,8-diaminononanoate
Step 2 of 2: Biotin synthase, gene bioB (XfasM23_0041), UniProt B2I672, EC 2.8.1.6
  (4R,5S)-dethiobiotin + (sulfur carrier)-SH + 2 reduced [2Fe-2S]-[ferredoxin] + 2 S-adenosyl-L-methionine = (sulfur carrier)-H + biotin + 2 5'-deoxyadenosine + 2 L-methionine + 2 oxidized [2Fe-2S]-[ferredoxin] [RHEA:22060]
  Cofactors: [4Fe-4S] cluster, [2Fe-2S] cluster
  Function: Catalyzes the conversion of dethiobiotin (DTB) to biotin by the insertion of a sulfur atom into dethiobiotin via a radical-based mechanism.
  Evidence for the pathway: by sequence model

Pathway: biotin biosynthesis (cofactor biosynthesis) in Xylella fastidiosa (strain M23).
